Curated chemical-gene interactions, Comparative Toxicogenomics Database
Organism: Mus musculus

The compound results in decreased expression of mRNA:
- Myog, Tnnt1 (PMID 30074247)

The compound results in decreased activity of protein:
- Trpv1 (PMID 30074247)

Interactions in context:
- the compound inhibits the reaction [Cannabidiol results in increased expression of MYOG mRNA] (PMID 30074247)
- the compound inhibits the reaction [Cannabidiol results in increased expression of TNNT1 mRNA] (PMID 30074247)

Effects on cell and tissue processes:
- the compound promotes the reaction [bisphenol A results in increased inhibin B complex], in Sertoli Cells, Cells, Cultured (PMID 33256105)
- [SR 144528 co-treated with the compound] promotes the reaction [bisphenol A results in increased inhibin B complex], in Sertoli Cells, Cells, Cultured (PMID 33256105)
- the compound inhibits the reaction [Cannabidiol results in increased positive regulation of cytosolic calcium ion concentration], in Myoblasts, Skeletal, Cell Line (PMID 30074247)
- the compound inhibits the reaction [cannabidivarin results in increased positive regulation of cytosolic calcium ion concentration], in Myoblasts, Skeletal, Cell Line (PMID 30074247)

Compound: iodoresiniferatoxin (MeSH C468130)
